Organism: Mus musculus

Ligands in cell-cell communication lists:
Calm1 (Calmodulin-1): listed by Cain 2020, CellTalkDB, NicheNet v1, OmniPath ligrecextra; PMID 12626507, 17032767
Calm2 (Calmodulin-2): listed by NicheNet v1
Pkd1 (Polycystin-1): listed by NicheNet v1; predicted

Receptor: Cnga2
Protein name: Cyclic nucleotide-gated channel alpha-2